Events in order:
1. Key event: Increased, Deformed Wing Virus levels [individual level]
2. Key event: Weakened, Colony [population level]
3. Adverse outcome: Death/Failure, Colony [population level]

Causal links:
- Increased, Deformed Wing Virus levels leads to Weakened, Colony (adjacent)
- Weakened, Colony leads to Death/Failure, Colony (adjacent)

Name: Varroa mite infestation increases virus levels leading to colony loss/failure
Adverse outcome pathway 179, AOP-Wiki. Short name: Varroa mite leads to colony loss/failure